MNXR191378: (+)-beta-caryophyllene hydrolase [cyclizing, (+)-caryolan-1-ol-forming]

Reaction: (+)-Caryolan-1-ol (MNXM1107483) = (+)-(E)-beta-caryophyllene (MNXM2879) + H2O (WATER)
Mass and charge balanced.
EC numbers: 4.2.1.138 ((+)-caryolan-1-ol synthase)

The same reaction in each source database:
- KEGG R09835 ((+)-beta-caryophyllene hydrolase [cyclizing, (+)-caryolan-1-ol-forming]): (+)-beta-Caryophyllene + H2O <=> (+)-Caryolan-1-ol
